Glycolipid 3
KEGG glycan G13120
Also called: GL-3; (Galf)1 (GlcNAc)1 (LRha)1 (PP-C50)1

[Properties]
- Mass: 511.5 (PP-C50)
- Composition: (Galf)1 (GlcNAc)1 (LRha)1 (PP-C50)1

[Pathways]
- Arabinogalactan biosynthesis - Mycobacterium (map00572)
- Metabolic pathways (map01100)

[Modules]
- Galactofuranan biosynthesis, decaprenyl phosphate + UDP-GlcNAc (+ dTDP-Rha/UDP-Galf) => GL-5 (M00888)
